Ortholog: ferredoxin--NADP+ reductase
KEGG ortholog K02641
Symbol: petH
EC: 1.18.1.2

[Pathways]
* Photosynthesis (map00195)
* Metabolic pathways (map01100)

[Functional classification]
* KEGG Orthology (KO) > Brite Hierarchies > Protein families: metabolism > Photosynthesis proteins
* Enzymes > 1. Oxidoreductases > 1.18  Acting on iron-sulfur proteins as donors > 1.18.1  With NAD+ or NADP+ as acceptor > 1.18.1.2  ferredoxin---NADP+ reductase
* Photosynthesis proteins > Photosystem and electron transport system > Photosynthetic electron transport

[Genes in model organisms]
* Arabidopsis thaliana (thale cress): FNR2, RFNR2, RFNR1, FNR1
* Oryza sativa japonica (Japanese rice): 4328000, FNR, LFNR1
* Synechocystis sp. PCC 6803: petH

[Cross-references]
* COG: COG0369
* GO: 0004324

[References]
* Karplus PA et al. Atomic structure of ferredoxin-NADP+ reductase: prototype for a structurally novel flavoenzyme family. Science 251:60-6 (1991) PMID:1986412
